2 reactions in ModelSEED biochemistry, ordered through shared intermediates.

1. RXN-9360.c (rxn21348): H+ + 1-4-Dihydroxy-2-naphthoate + all-trans-dodecaprenyl diphosphate => CO2 + PPi + demethylmenaquinol-12. EC 2.5.1.74
2. RXN-9363.c (rxn25520): S-Adenosyl-L-methionine + demethylmenaquinol-12 <=> S-Adenosyl-homocysteine + H+ + MKH2-12. EC 2.1.1.163

Name of this MetaCyc pathway: menaquinol-12 biosynthesis
Classes: Menaquinol Biosynthesis; Quinol and Quinone Biosynthesis; Cofactor, Prosthetic Group, Electron Carrier, and Vitamin Biosynthesis
Contained in: superpathway of menaquinol-12 biosynthesis